Ortholog: acid-sensing ion channel 1
KEGG ortholog K04829
Symbol: ASIC1, ACCN2, BNAC2

Pathways
  Inflammatory mediator regulation of TRP channels (map04750)

Functional classification
  KEGG Orthology (KO) > Brite Hierarchies > Protein families: signaling and cellular processes > Ion channels
  Ion channels > Ligand-gated channels > Acid-sensing ion channel (ASIC)

Genes in model organisms
  Homo sapiens (human): ASIC1
  Mus musculus (house mouse): Asic1
  Rattus norvegicus (rat): Asic1
  Danio rerio (zebrafish): asic1b, asic1a

Cross-references
  GO: 0044736
  TC: 1.A.6.1.2 1.A.6.1.5 1.A.6.1.10

References
  Waldmann R et al. A proton-gated cation channel involved in acid-sensing. Nature 386:173-7 (1997) PMID:9062189
